PIGW, phosphatidylinositol glycan anchor biosynthesis, class W (Homo sapiens)
============================================================

Lipid-related gene in the LIPID MAPS Proteome Database (LMP002101). Gene ID 284098. UniProt Q7Z7B1.

Synonyms: Gwt1; HPMRS5
Map Location: 17q12
EC Number: 2.3.-.-
Summary: Glycosylphosphatidylinositol (GPI) is a complex glycolipid that anchors many proteins to the cell surface. PIGW acts in the third step of GPI biosynthesis and acylates the inositol ring of phosphatidylinositol (Murakami et al., 2003 [PubMed 14517336]).[supplied by OMIM, Mar 2008]
Function: Probable acetyltransferase, which acetylates the inositol ring of phosphatidylinositol during biosynthesis of GPI- anchor. Acetylation during GPI-anchor biosynthesis is not essential for the subsequent mannosylation and is usually removed soon after the attachment of GPIs to proteins (By similarity).
Pathway: Glycolipid biosynthesis; glycosylphosphatidylinositol- anchor biosynthesis.
Similarity: Belongs to the PIGW family.
Subcellular Location: Endoplasmic reticulum membrane {ECO
KEGG pathways: Glycosylphosphatidylinositol(GPI)-anchor biosynthesis; Metabolic pathways
Reactome pathways: Synthesis of glycosylphosphatidylinositol (GPI)
GO function: transferase activity, transferring acyl groups (IEA)
GO process: cellular protein metabolic process (TAS); C-terminal protein lipidation (TAS); post-translational protein modification (TAS); preassembly of GPI anchor in ER membrane (TAS)
GO component: endoplasmic reticulum membrane (TAS); integral component of membrane (IEA)
Domains: GWT1